Automatic matches of the figure's words to Homo sapiens gene names (unchecked): NF1, MECP2, BDNF, PTEN, PDK1, FMR1, ERBB4, RHEB, DEPTOR, EIF4E

Caption: PI3K signaling and common mutations related with ASD and schizophrenia. Class I PI3K is activated by growth factors through a tyrosin kinase receptor. The PI3K activation results in the conversion of PtdIns [, ]P2 (PIP2) to PtdIns [–]P3 (PIP3), a process that is reversed by the action of PTEN. PIP3 serves as docking for Akt and PDK1. Akt, indirectly, stimulates mTORC1 resulting in an augment of protein synthesis by phosphorylation of the ribosomal kinase p70S6K or 4E-BPs. Phosphorilation of the former releases its binding to eIF4E and enhances translation. The mTOR kinase is encoded by a single gene in mammals, but it is the active enzyme in two multi-protein complexes called mTORC1 and 2. mTORC1 is defined by the Raptor subunit (regulatory-associated protein of mTOR) while mTORC2 by the Rictor (rapamycin-insensitive companion of mTOR). mTORC2 is also activated by growth factors through a not well-defined PI3K-dependent mechanism. mTORC2 contributes to the full activation of Akt by phosphorylation on serine 473 (for a review see []). An important kinase downstream of PI3K is GSK3, which is inhibited by direct Akt phosphorylation. Among other functions GSK3 regulates TSC activity and indirectly protein translation. Several signaling pathways dramatically alter PI3K activity. Downstream mGLUR5, fmr1 regulates transcriptional levels of PIKE or the catalytic PI3K subunit p110β. Mutations in the phosphatase PTEN enhance mTOR dependent translation. Mutations on NF1 enhance Ras and p110 catalytic activity. Lack of MecP2 expression reduces BDNF levels that in turn contributes to a general deficit of PI3K signaling. Mutations in the PI3K catalytic subunit p110δ or Akt3 isoform are associated with schizophrenia. Elevated levels of CYT-1 expression, one of the isoforms of the ErbB4 receptor, raised expression of the p110δ subunit and are also connected with schizophrenia
Paper: The PI3K signaling pathway as a pharmacological target in Autism related disorders and Schizophrenia. Lilian Enriquez-Barreto, et al. Mol Cell Ther. 2016;4:2. PMC4751644, F1
Pathway figure: PI3K signaling and common mutations related with ASD and schizophrenia
